1-octadecanoyl-2-(9Z-octadecenoyl)-sn-glycero-3-phospho-(1'-sn-glycerol) (cpd29058) in ModelSEED biochemistry

formula C42H80O10P, charge -1, mass 776.062; SMILES CCCCCCCC/C=C\CCCCCCCC(=O)O[C@H](COC(=O)CCCCCCCCCCCCCCCCC)COP(=O)([O-])OC[C@@H](O)CO; InChIKey ZEFGRNLJASLRBZ-QIJYXWHJSA-M

Synonyms: (2S)-2,3-dihydroxypropyl (2R)-3-(octadecanoyloxy)-2-[(9Z)-octadec-9-enoyloxy]propyl phosphate; 1-stearoyl-2-oleoyl-sn-glycero-3-phospho-(1'-sn-glycerol)(1-); 18:0-18:1(9Z)-PG; 2-oleoyl-1-stearoyl-sn-glycero-3-phospho-(1'-sn-glycerol)(1-); PG(18:0/18:1(9Z)); phosphatidylglycerol(18:0/18:1(9Z))

ChEBI 72845

Formed in:
- Oleoyl-CoA + 1-acyl-sn-glycero-3-phosphoglycerol (n-C18:0) <=> CoA + 1-octadecanoyl-2-(9Z-octadecenoyl)-sn-glycero-3-phospho-(1'-sn-glycerol) (rxn50695)
Consumed in:
- 1-octadecanoyl-2-(9Z-octadecenoyl)-sn-glycero-3-phospho-(1'-sn-glycerol) + N-(acetyl)-sphing-4-enine <=> 2-(9Z-octadecenoyl)-sn-glycero-3-phospho-(1'-sn-glycerol) + 1-octadecanoyl-N-(acetyl)-sphing-4-enine (rxn54230)
- 1-octadecanoyl-2-(9Z-octadecenoyl)-sn-glycero-3-phospho-(1'-sn-glycerol) + N-(acetyl)-sphing-4-enine <=> 1-acyl-sn-glycero-3-phosphoglycerol (n-C18:0) + 1-(9Z-octadecenoyl)-N-(acetyl)-sphing-4-enine (rxn54231)